PhnR regulon
Vibrio harveyi ATCC BAA-1116, RegPrecise 3

Biological process: Phosphonate utilization; 2-aminoethylphosphonate utilization
Regulator family: GntR/Others
Regulator locus tag: VIBHAR_04882
Regulog: PhnR - Vibrionales
Regulator type: Transcription factor
Regulation mode: repressor
Size: 8 genes in 3 operons
Method: comparative genomics reconstruction; positions are relative to the first gene's start codon

Regulated operons:
Operon phnW-COG0160-phnX
  Sites: AATTTGGTCTGTACCAGTTG at -139 (score 5.4); AATTTGGTATATACCAACAA at 57 (score 5.7)
  phnW (VIBHAR_04876): 2-aminoethylphosphonate:pyruvate aminotransferase (EC 2.6.1.37)
  COG0160 (VIBHAR_04875): 4-aminobutyrate aminotransferase and related aminotransferases
  phnX (VIBHAR_04874): 2-phosphonoacetaldehyde hydrolase (EC 3.11.1.1)
Operon phnS
  Sites: TTGTTGGTATATACCAAATT at -243 (score 5.7); CAACTGGTACAGACCAAATT at -47 (score 5.4)
  phnS (VIBHAR_04877): 2-aminoethylphosphonate ABC transporter, periplasmic binding component (TC 3.A.1.9.1)
Operon phnT-phnU-phnR-VCA0599
  Site: AAGTTGGTATATACCATTTG at -31 (score 5.6)
  phnT (VIBHAR_04880): 2-aminoethylphosphonate ABC transporter, ATP-binding protein (TC 3.A.1.9.1)
  phnU (VIBHAR_04881): 2-aminoethylphosphonate ABC transporter, permease protein I (TC 3.A.1.9.
  phnR (VIBHAR_04882): 2-aminoethylphosphonate utilization regulator, GntR family
  VCA0599 (VIBHAR_04883): Permease of the drug/metabolite transporter (DMT) superfamily
